Eburnamine
KEGG compound C09146
Also called: (-)-Eburnamine; (14alpha)-14,15-Dihydroeburnamenin-14-ol

Properties:
  Formula: C19H24N2O
  Exact mass: 296.1889
  Mol weight: 296.41

Classification:
  Phytochemical compounds > Alkaloids > Alkaloids derived from tryptophan and anthranilic acid > Indole alkaloids

Cross-references:
  CAS: 473-99-4
  PubChem: 11338
  KNApSAcK: C00001713
  NIKKAJI: J12.130D
